EC 5.6.2.7: DEAD-box ATP-dependent RNA helicase 50 (BRENDA)

Protein:
- Mammalia [Querl 2023]
- Os01g0970600 (Q0JFN7); Oryza sativa Japonica Group [Nawaz 2019]
- Os03g0108600 (Q0DVX2); Oryza sativa Japonica Group [Xiaomei 2020]

Function:
- TD33 contains two conserved domains, DEXDc and HELICc, characteristics of the DEAD-box protein family; Oryza sativa Japonica Group [Xiaomei 2020]
- the N-terminal extension of Dbp5 is able to fold in-or outward of the helicase core, therefore allowing or disrupting the formation of the catalytic center of the enzyme. While nucleotide-free Dbp5 exhibits an open conformation, the binding of ATP leads to the inward folding of the N-terminal extension. The association of mRNA and the cofactor Gle1-IP6 induces the displacement of the N-terminal extension and closure of the cleft between the helicase domains, resulting in the formation of the catalytic center. Dbp5-ADP is recycled at the NPC by the nucleoporin Nup159, resulting in the release of ADP and positioning the helicase for the next remodeling event. Reaction mechanism and mechanism of ranslocation of ribosomal subunits, overview; Mammalia [Querl 2023]
- the enzyme contains the Asp-Glu-Ala-Asp (DEAD) motif; Oryza sativa Japonica Group [Nawaz 2019]
- evolution (phylogenetic analysis shows that the evolutionary relationships of TCD33 homologues are consistent with the taxonomy); Oryza sativa Japonica Group [Xiaomei 2020]
- malfunction (tcd33 mutants that lost the two conserved domains DEXDc and HELICc, show an incompleteness of the three-dimensional structure. Reduced chlorophyll contents and albino phenotype in tcd33 mutants. Cold stress alters genetic regulation of the chlorophyll development and the involved gene expressions, overview. Lack of TCD33 function affects the transcripts of associated genes); Oryza sativa Japonica Group [Xiaomei 2020]
- metabolism (Dbp5 aids shuttling RNAs from export to translation, process overview, modelling. Dbp5 participates in cytoplasmic mRNA quality control); Mammalia [Querl 2023]
- physiological function (DEAD-box RHs are cellular molecules important for plant growth and fitness in harsh environments, overview. The chloroplast-transported DEAD-box RNA helicase OsRH58 possessing RNA chaperone activity confers stress tolerance by increasing translation of chloroplast mRNAs. The enzyme can complement the Escherichia coli mutant BX04 cells that are sensitive to cold shock because of the lack of RNA chaperones); Oryza sativa Japonica Group [Nawaz 2019]
- physiological function (DEAD-box RNA helicase TCD33, a cold-inducible enzyme, is essential for early chloroplast development and is important for cold-responsive gene regulation and cold tolerance in rice. TCD33 is essential in the whole process of chloroplast development); Oryza sativa Japonica Group [Xiaomei 2020]
- physiological function (in order to prevent mRNPs from reentering the nucleus, it is important to establish a distinct export directionality. This is facilitated by the DEAD-box RNA helicase Dbp5/Rat8, which remodels mRNP complexes at the cytoplasmic side of the NPC. Dbp5 is involved in the export of ribosomal subunits. Key function for Dbp5 in translation termination, which identifies this helicase as a master regulator of mRNA expression. At the cytoplasmic site of the nuclear pore complex, the export receptor is displaced by the action of the DEAD-box RNA helicase Dbp5. Subsequent quality control of the open reading frame requires translation. Involvement of Dbp5 in cytoplasmic no-go-and non-stop decay); Mammalia [Querl 2023]

Expression:
- down-regulated (expression of OsRH58 in rice is decreased by cold, UV, or ABA treatment, detailed overview); Oryza sativa Japonica Group [Nawaz 2019]
- up-regulated (expression of OsRH58 in rice is upregulated by salt, drought, or heat stress); Oryza sativa Japonica Group [Nawaz 2019]

Localisation:
- enzyme subcellular localization analysis. The enzyme contains a 60 amino acid (aa)-long chloroplast transit peptide (cTP) at the N-terminus; Oryza sativa Japonica Group [Nawaz 2019]
- chloroplast; Oryza sativa Japonica Group [Nawaz 2019, Xiaomei 2020]
- cytoplasm; Mammalia [Querl 2023]

Source tissue:
- expression pattern of TCD33 in rice, semiquantitative RT-PCR epression analysis carried out on various tissues, overview; Oryza sativa Japonica Group [Xiaomei 2020]
- leaf; Oryza sativa Japonica Group [Xiaomei 2020]
- seedling; Oryza sativa Japonica Group [Xiaomei 2020]

Variants:
- TCD33 encodes a chloroplast-located DEAD-box RNA helicase protein. Rice thermo-sensitive chlorophyll-deficient mutant, tcd33, displays an albino phenotype before the four-leaf stage, then withers and eventually dies at 20°C, while wild-type plants exhibit normal green coloration at 32°C. The tcd33 seedlings also exhibit less chlorophyll contents and severe defects of chloroplast structure under 20°C condition. The transcript expression level of TCD33 indicates that the genes related to chlorophyll (Chl) biosynthesis, photosynthesis, and chloroplast development in tcd33 mutants are downregulated at 20°C, but are nearly recovered to or slightly higher than wild-type level at 32°C; Oryza sativa Japonica Group [Xiaomei 2020]
- transgenic Arabidopsis thaliana plants show upregulation of the recombinant expression of the enzyme by salt, drought, or heat stress, whereas its expression is decreased by cold, UV, or ABA treatment, phenotypes, overview. OsRH58 increases the growth and seed yield of Arabidopsis plants under normal conditions, and OsRH58 has positive effects on seed germination of Arabidopsis under salinity or drought stress, compared to wild-type enzyme. Enzyme OsRH58 confers salt or drought tolerance but not cold tolerance. Approximately 85% of transgenic seedlings survive after recovery from 4 days of drought stress, whereas approx. 50% of the wild-type seedlings survive. Given 300 mM mannitol treatment, approximately 25% and 80% of transgenic seeds germinate on the second and third day, respectively, whereas only 3% and 40% of wild-type seeds germinate on the same days. In contrast, the wild-type and transgenic seeds germinate without noticeable differences under cold stress or ABA treatment, detailed overview; Oryza sativa Japonica Group [Nawaz 2019]

Subunits:
- enzyme domain structure, overview; Oryza sativa Japonica Group [Nawaz 2019]
- x * 70800, about, sequence calculation; Oryza sativa Japonica Group [Xiaomei 2020]

Cloning:
- recombinant expression of GFP-tagged enzyme OsRH58 in Nicotiana tabacum leaves, recombinant expression of the enzyme in Arabidopsis thaliana plants; Oryza sativa Japonica Group [Nawaz 2019]

Names used:
- chloroplast-localized DEAD-box RH; Oryza sativa Japonica Group [Nawaz 2019]
- Dbp5; Mammalia [Querl 2023]
- DEAD-box ATP-dependent RNA helicase 50 (UniProt); Oryza sativa Japonica Group [Xiaomei 2020]
- DEAD-box RNA helicase; Oryza sativa Japonica Group [Nawaz 2019]
- DEAD-box RNA helicase Dbp5; Mammalia [Querl 2023]
- DEAD-box RNA helicase TCD33; Oryza sativa Japonica Group [Xiaomei 2020]
- Os01g73900 (locus name); Oryza sativa Japonica Group [Nawaz 2019]
- OsRH58; Oryza sativa Japonica Group [Nawaz 2019]
- TCD33; Oryza sativa Japonica Group [Xiaomei 2020]

References:
[Querl 2023] Querl, L.; Krebber, H. The DEAD-box RNA helicase Dbp5 is a key protein that couples multiple steps in gene expression (2023), Biol. Chem., 404, 845-850.
[Nawaz 2019] Nawaz, G.; Kang, H. Rice OsRH58, a chloroplast DEAD-box RNA helicase, improves salt or drought stress tolerance in Arabidopsis by affecting chloroplast translation (2019), BMC Plant Biol., 19, 17.
[Xiaomei 2020] Xiaomei, W.; Rongrong, K.; Ting, Z.; Yuanyuan, G.; Jianlong, X.; Zhongze, P.; Gangseob, L.; Dongzhi, L.; Yanjun, D. A DEAD-box RNA helicase TCD33 that confers chloroplast development in rice at seedling stage under cold stress (2020), J. Plant Physiol., 248, 153138.